Lysine Metabolism in Escherichia coli UM146
Subsystem of iUMN146_1321, a genome-scale metabolic model of Escherichia coli UM146. It holds 3 reactions and 3 genes.

1. Piperideine dehydrogenase (PPRDNDH), EC 1.5.1
   2 H2O + NAD+ + Piperideine -> 5-Aminopentanoate + H+ + NADH  (cytosol)
   Genes: garR [UM146_00725]

2. Glutarate-semialdehyde:NAD+ oxidoreductase (OXPTNDH), EC 1.2.1.20
   H2O + NAD+ + 5-Oxopentanoate <-> Glutarate + 2 H+ + NADH  (cytosol)
   Genes: gabD [UM146_03285]

3. Glutaryl-CoA synthetase (GLCOAS), EC 6.2.1.6
   ATP + CoA + Glutarate -> ADP + Glutaryl-CoA mitochondria + Phosphate  (cytosol)
   Genes: UM146_13980